(Gal)4 (GlcNAc)6 (LFuc)1 (Man)3 (Neu5Ac)4
KEGG glycan G06347

## Properties
* Mass: 3683.4
* Composition: (Gal)4 (GlcNAc)6 (LFuc)1 (Man)3 (Neu5Ac)4

## Cross-references
* CCSD
* GlyTouCan: G67362UI
* JCGGDB: JCGG-STR012394
